DNAJA2 (DnaJ (Hsp40) homolog, subfamily A, member 2)
Signalling relations curated in SPIKE. Organism: Homo sapiens.

Interacts with: GRB2 (Y2H) [PMID 17145710]; EGFR (Y2H) [PMID 17145710]; CFTR (Y2H) [PMID 17145710]